Source: MetaCyc pathway diagram

Processes:
1. H+ + pyruvate => acetaldehyde + CO2
   catalysed by: Cre03.g165700.t1.2; PDC [cytoplasm] (inhibited by K+ [cytoplasm], potassium chloride [cytoplasm]); pyruvate decarboxylase; pyruvate decarboxylase 2; pyruvate decarboxylase / pyruvate ferredoxin oxidoreductase (PorG, PorB, PorD, PorA); pyruvate decarboxylase 1; pyruvate decarboxylase 3; Pdc
2. NADH + H+ + acetaldehyde <=> ethanol + NAD+
   catalysed by: AdhE; alcohol dehydrogenase V; alcohol dehydrogenase; alcohol dehydrogenase 2 (inhibited by a sulfoxide, N-isopropylformamide, 4-methylpyrazole); UDPGDH; alcohol dehydrogenase I; alcohol dehydrogenase (inhibited by pyrazole); Adh; 133318 [chloroplast]; FadH (needs or is activated by Zn2+) (inhibited by EDTA); alcohol dehydrogenase III; AdhP (inhibited by pyrazole, 4-methylpyrazole); alcohol dehydrogenase II; EutG; FurX

Pathway name: pyruvate fermentation to ethanol II

Identifier: PWY-5486
